MNXR120228: reaction in the MetaNetX namespace

Reaction: UDP + alpha-D-glucosyl-(C55 omega-saturated dolichyl phosphate) = an archeal dolichol phosphate + UDP-alpha-D-glucose
Mass and charge balanced.
Compounds:
- UDP (MNXM1102128; chebi:58223), C9H11N2O12P2, charge -3, SMILES O=C1C=CN([C@@H]2O[C@H](COP(=O)([O-])OP(=O)([O-])[O-])[C@@H](O)[C@H]2O)C(=O)N1
- alpha-D-glucosyl-(C55 omega-saturated dolichyl phosphate) (MNXM147980; metacycM:CPD-17893), C61H104O9P, charge -1, SMILES C/C(=C/CC/C(C)=C\CC/C(C)=C\CC/C(C)=C\CCC(C)CCOP(=O)([O-])O[C@H]1O[C@H](CO)[C@@H](O)[C@H](O)[C@H]1O)CC/C=C(/C)CC/C=C(/C)CC/C=C(/C)CC/C=C(\C)CC/C=C(\C)CCCC(C)C
- an archeal dolichol phosphate (MNXM1106790; metacycM:Archeal-Dolichol-P), C55H93O4P, charge -2, SMILES C/C(=C/CC/C(C)=C\CC/C(C)=C\CC/C(C)=C\CCC(C)CCOP(=O)([O-])[O-])CC/C=C(/C)CC/C=C(/C)CC/C=C(/C)CC/C=C(\C)CC/C=C(\C)CCCC(C)C
- UDP-alpha-D-glucose (MNXM1364019; chebi:58885), C15H22N2O17P2, charge -2, SMILES O=C1C=CN([C@@H]2O[C@H](COP(=O)([O-])OP(=O)([O-])O[C@H]3O[C@H](CO)[C@@H](O)[C@H](O)[C@H]3O)[C@@H](O)[C@H]2O)C(=O)N1
EC numbers: 2.4.1

The same reaction in each source database:
- MetaCyc RXN-16600: UDP-alpha-D-glucose + omega-saturated C55 dolichol phosphate => UDP + alpha-D-glucosyl-(C55 omega-saturated dolichyl phosphate)
- ModelSEED rxn48400: UDP-glucose + H+ + omega-saturated C55 dolichol phosphate = UDP + beta-D-glucosyl-(C55 omega-saturated dolichyl phosphate)
